Cysteine Metabolism in an organism that the file does not name
Subsystem of Published model iMP429_fixed, a genome-scale metabolic model of an organism that the file does not name. It holds 3 reactions and 4 genes.
The model file names no subsystems; reactions are grouped by the subsystem or pathway that their identifiers have in BiGG, VMH, KEGG or MetaCyc, so a group may be only a fragment of its pathway.

reaction | equation | compartment | EC | gene rule | PMID
serine O acetyltransferase | Acetyl-CoA + L-Serine <-> O-Acetyl-L-serine + CoA | cytosol | 2.3.1.30 | stu0083 and stu0848 | -
cysteine synthase | O-Acetyl-L-serine + Hydrogen sulfide -> Acetate + L-Cysteine + H+ | cytosol | 2.5.1.47, 2.5.1.65 | stu0846 or stu0366 | -
O acetyl L serine sulfhydrylase | O-Acetyl-L-serine + Thiosulfate -> Acetate + S Sulfo L cysteine | cytosol | 2.5.1.47 | stu0846 or stu0366 | -

Genes: stu0846, stu0366, stu0083, stu0848